MNXR102208: 3-Oxo-pimeloyl-[ACP] methyl ester synthase

Reaction: CO2 + 3-Oxo-pimeloyl-[acyl-carrier protein] methyl ester + acyl carrier protein = Glutaryl-[acyl-carrier protein] methyl ester + carboxyacetyl-[acyl-carrier protein]
Not balanced or not checked.
Compounds:
- CO2 (MNXM13; chebi:16526), CO2, charge 0, SMILES O=C=O
- 3-Oxo-pimeloyl-[acyl-carrier protein] methyl ester (MNXM147801; biggM:opmeACP)
- acyl carrier protein (named as in the source reaction)
- Glutaryl-[acyl-carrier protein] methyl ester (MNXM727160; biggM:gmeACP)
- carboxyacetyl-[acyl-carrier protein] (MNXM731937; chebi:17330), C3H3O3S*, charge 0, SMILES [*]SC(=O)CC(=O)O

The same reaction in each source database:
- BiGG OPMEACPS (3-Oxo-pimeloyl-[ACP] methyl ester synthase): Acyl carrier protein + CO2 CO2 + 3-Oxo-pimeloyl-[acyl-carrier protein] methyl ester = Glutaryl-[acyl-carrier protein] methyl ester + H+ + Malonyl-[acyl-carrier protein]
